# uncharacterized protein
KEGG ortholog K06964
